Organism: Homo sapiens

Regulation collected from pathway and interaction resources:
AR (Androgen receptor) regulates transcription of [this gene product] [HTRIdb; PMID 20610535]
Binding partners, no direction known: IKBKG [InnateDB, Lit-BM-17; PMID 20098747]

Intercellular roles and location: intracellular

Target: TCP11L1
Identifier: Q9NUJ3
Protein name: T-complex protein 11-like protein 1